Organism: Homo sapiens

Regulation collected from pathway and interaction resources:
1. BIRC6+RPS27A complex activates [this gene product] [SIGNOR; PMID 34199813]
2. BIRC6+UBA52 complex activates [this gene product] [SIGNOR; PMID 34199813]
3. BIRC6+UBB complex activates [this gene product] [SIGNOR; PMID 34199813]
4. BIRC6+UBC complex activates [this gene product] [SIGNOR; PMID 34199813]
5. NOTCH1 (Neurogenic locus notch homolog protein 1) activates [this gene product] [HPRD, KEGG, Wang; PMID 11226752]
6. RPS27A+UBE2A complex activates [this gene product] [SIGNOR; PMID 34199813]
7. RPS27A+UBE2B complex activates [this gene product] [SIGNOR; PMID 34199813]
8. RPS27A+UBE2C complex activates [this gene product] [SIGNOR; PMID 34199813]
9. RPS27A+UBE2D1 complex activates [this gene product] [SIGNOR; PMID 34199813]
10. RPS27A+UBE2D2 complex activates [this gene product] [SIGNOR; PMID 34199813]
11. RPS27A+UBE2D3 complex activates [this gene product] [SIGNOR; PMID 34199813]
12. RPS27A+UBE2D4 complex activates [this gene product] [SIGNOR; PMID 34199813]
13. RPS27A+UBE2E1 complex activates [this gene product] [SIGNOR; PMID 34199813]
14. RPS27A+UBE2E2 complex activates [this gene product] [SIGNOR; PMID 34199813]
15. RPS27A+UBE2E3 complex activates [this gene product] [SIGNOR; PMID 34199813]
16. RPS27A+UBE2G1 complex activates [this gene product] [SIGNOR; PMID 34199813]
17. RPS27A+UBE2G2 complex activates [this gene product] [SIGNOR; PMID 34199813]
18. RPS27A+UBE2H complex activates [this gene product] [SIGNOR; PMID 34199813]
19. RPS27A+UBE2I complex activates [this gene product] [SIGNOR; PMID 34199813]
20. RPS27A+UBE2J1 complex activates [this gene product] [SIGNOR; PMID 34199813]
21. RPS27A+UBE2J2 complex activates [this gene product] [SIGNOR; PMID 34199813]
22. RPS27A+UBE2K complex activates [this gene product] [SIGNOR; PMID 34199813]
23. RPS27A+UBE2L3 complex activates [this gene product] [SIGNOR; PMID 34199813]
24. RPS27A+UBE2L5 complex activates [this gene product] [SIGNOR; PMID 34199813]
25. RPS27A+UBE2L6 complex activates [this gene product] [SIGNOR; PMID 34199813]
26. RPS27A+UBE2M complex activates [this gene product] [SIGNOR; PMID 34199813]
27. RPS27A+UBE2N complex activates [this gene product] [SIGNOR; PMID 34199813]
28. RPS27A+UBE2NL complex activates [this gene product] [SIGNOR; PMID 34199813]
29. RPS27A+UBE2Q1 complex activates [this gene product] [SIGNOR; PMID 34199813]
30. RPS27A+UBE2Q2 complex activates [this gene product] [SIGNOR; PMID 34199813]
31. RPS27A+UBE2R2 complex activates [this gene product] [SIGNOR; PMID 34199813]
32. RPS27A+UBE2S complex activates [this gene product] [SIGNOR; PMID 34199813]
33. RPS27A+UBE2T complex activates [this gene product] [SIGNOR; PMID 34199813]
34. RPS27A+UBE2U complex activates [this gene product] [SIGNOR; PMID 34199813]
35. RPS27A+UBE2V1 complex activates [this gene product] [SIGNOR; PMID 34199813]
36. RPS27A+UBE2V2 complex activates [this gene product] [SIGNOR; PMID 34199813]
37. RPS27A+UBE2W complex activates [this gene product] [SIGNOR; PMID 34199813]
38. RPS27A+UBE2Z complex activates [this gene product] [SIGNOR; PMID 34199813]
39. UBA52+UBE2A complex activates [this gene product] [SIGNOR; PMID 34199813]
40. UBA52+UBE2B complex activates [this gene product] [SIGNOR; PMID 34199813]
41. UBA52+UBE2C complex activates [this gene product] [SIGNOR; PMID 34199813]
42. UBA52+UBE2D1 complex activates [this gene product] [SIGNOR; PMID 34199813]
43. UBA52+UBE2D2 complex activates [this gene product] [SIGNOR; PMID 34199813]
44. UBA52+UBE2D3 complex activates [this gene product] [SIGNOR; PMID 34199813]
45. UBA52+UBE2D4 complex activates [this gene product] [SIGNOR; PMID 34199813]
46. UBA52+UBE2E1 complex activates [this gene product] [SIGNOR; PMID 34199813]
47. UBA52+UBE2E2 complex activates [this gene product] [SIGNOR; PMID 34199813]
48. UBA52+UBE2E3 complex activates [this gene product] [SIGNOR; PMID 34199813]
49. UBA52+UBE2G1 complex activates [this gene product] [SIGNOR; PMID 34199813]
50. UBA52+UBE2G2 complex activates [this gene product] [SIGNOR; PMID 34199813]
51. UBA52+UBE2H complex activates [this gene product] [SIGNOR; PMID 34199813]
52. UBA52+UBE2I complex activates [this gene product] [SIGNOR; PMID 34199813]
53. UBA52+UBE2J1 complex activates [this gene product] [SIGNOR; PMID 34199813]
54. UBA52+UBE2J2 complex activates [this gene product] [SIGNOR; PMID 34199813]
55. UBA52+UBE2K complex activates [this gene product] [SIGNOR; PMID 34199813]
56. UBA52+UBE2L3 complex activates [this gene product] [SIGNOR; PMID 34199813]
57. UBA52+UBE2L5 complex activates [this gene product] [SIGNOR; PMID 34199813]
58. UBA52+UBE2L6 complex activates [this gene product] [SIGNOR; PMID 34199813]
59. UBA52+UBE2M complex activates [this gene product] [SIGNOR; PMID 34199813]
60. UBA52+UBE2N complex activates [this gene product] [SIGNOR; PMID 34199813]
61. UBA52+UBE2NL complex activates [this gene product] [SIGNOR; PMID 34199813]
62. UBA52+UBE2Q1 complex activates [this gene product] [SIGNOR; PMID 34199813]
63. UBA52+UBE2Q2 complex activates [this gene product] [SIGNOR; PMID 34199813]
64. UBA52+UBE2R2 complex activates [this gene product] [SIGNOR; PMID 34199813]
65. UBA52+UBE2S complex activates [this gene product] [SIGNOR; PMID 34199813]
66. UBA52+UBE2T complex activates [this gene product] [SIGNOR; PMID 34199813]
67. UBA52+UBE2U complex activates [this gene product] [SIGNOR; PMID 34199813]
68. UBA52+UBE2V1 complex activates [this gene product] [SIGNOR; PMID 34199813]
69. UBA52+UBE2V2 complex activates [this gene product] [SIGNOR; PMID 34199813]
70. UBA52+UBE2W complex activates [this gene product] [SIGNOR; PMID 34199813]
71. UBA52+UBE2Z complex activates [this gene product] [SIGNOR; PMID 34199813]
72. UBB+UBE2A complex activates [this gene product] [SIGNOR; PMID 34199813]
73. UBB+UBE2B complex activates [this gene product] [SIGNOR; PMID 34199813]
74. UBB+UBE2C complex activates [this gene product] [SIGNOR; PMID 34199813]
75. UBB+UBE2D1 complex activates [this gene product] [SIGNOR; PMID 34199813]
76. UBB+UBE2D2 complex activates [this gene product] [SIGNOR; PMID 34199813]
77. UBB+UBE2D3 complex activates [this gene product] [SIGNOR; PMID 34199813]
78. UBB+UBE2D4 complex activates [this gene product] [SIGNOR; PMID 34199813]
79. UBB+UBE2E1 complex activates [this gene product] [SIGNOR; PMID 34199813]
80. UBB+UBE2E2 complex activates [this gene product] [SIGNOR; PMID 34199813]
81. UBB+UBE2E3 complex activates [this gene product] [SIGNOR; PMID 34199813]
82. UBB+UBE2G1 complex activates [this gene product] [SIGNOR; PMID 34199813]
83. UBB+UBE2G2 complex activates [this gene product] [SIGNOR; PMID 34199813]
84. UBB+UBE2H complex activates [this gene product] [SIGNOR; PMID 34199813]
85. UBB+UBE2I complex activates [this gene product] [SIGNOR; PMID 34199813]
86. UBB+UBE2J1 complex activates [this gene product] [SIGNOR; PMID 34199813]
87. UBB+UBE2J2 complex activates [this gene product] [SIGNOR; PMID 34199813]
88. UBB+UBE2K complex activates [this gene product] [SIGNOR; PMID 34199813]
89. UBB+UBE2L3 complex activates [this gene product] [SIGNOR; PMID 34199813]
90. UBB+UBE2L5 complex activates [this gene product] [SIGNOR; PMID 34199813]
91. UBB+UBE2L6 complex activates [this gene product] [SIGNOR; PMID 34199813]
92. UBB+UBE2M complex activates [this gene product] [SIGNOR; PMID 34199813]
93. UBB+UBE2N complex activates [this gene product] [SIGNOR; PMID 34199813]
94. UBB+UBE2NL complex activates [this gene product] [SIGNOR; PMID 34199813]
95. UBB+UBE2Q1 complex activates [this gene product] [SIGNOR; PMID 34199813]
96. UBB+UBE2Q2 complex activates [this gene product] [SIGNOR; PMID 34199813]
97. UBB+UBE2R2 complex activates [this gene product] [SIGNOR; PMID 34199813]
98. UBB+UBE2S complex activates [this gene product] [SIGNOR; PMID 34199813]
99. UBB+UBE2T complex activates [this gene product] [SIGNOR; PMID 34199813]
100. UBB+UBE2U complex activates [this gene product] [SIGNOR; PMID 34199813]
101. UBB+UBE2V1 complex activates [this gene product] [SIGNOR; PMID 34199813]
102. UBB+UBE2V2 complex activates [this gene product] [SIGNOR; PMID 34199813]
103. UBB+UBE2W complex activates [this gene product] [SIGNOR; PMID 34199813]
104. UBB+UBE2Z complex activates [this gene product] [SIGNOR; PMID 34199813]
105. UBC+UBE2A complex activates [this gene product] [SIGNOR; PMID 34199813]
106. UBC+UBE2B complex activates [this gene product] [SIGNOR; PMID 34199813]
107. UBC+UBE2C complex activates [this gene product] [SIGNOR; PMID 34199813]
108. UBC+UBE2D1 complex activates [this gene product] [SIGNOR; PMID 34199813]
109. UBC+UBE2D2 complex activates [this gene product] [SIGNOR; PMID 34199813]
110. UBC+UBE2D3 complex activates [this gene product] [SIGNOR; PMID 34199813]
111. UBC+UBE2D4 complex activates [this gene product] [SIGNOR; PMID 34199813]
112. UBC+UBE2E1 complex activates [this gene product] [SIGNOR; PMID 34199813]
113. UBC+UBE2E2 complex activates [this gene product] [SIGNOR; PMID 34199813]
114. UBC+UBE2E3 complex activates [this gene product] [SIGNOR; PMID 34199813]
115. UBC+UBE2G1 complex activates [this gene product] [SIGNOR; PMID 34199813]
116. UBC+UBE2G2 complex activates [this gene product] [SIGNOR; PMID 34199813]
117. UBC+UBE2H complex activates [this gene product] [SIGNOR; PMID 34199813]
118. UBC+UBE2I complex activates [this gene product] [SIGNOR; PMID 34199813]
119. UBC+UBE2J1 complex activates [this gene product] [SIGNOR; PMID 34199813]
120. UBC+UBE2J2 complex activates [this gene product] [SIGNOR; PMID 34199813]
121. UBC+UBE2K complex activates [this gene product] [SIGNOR; PMID 34199813]
122. UBC+UBE2L3 complex activates [this gene product] [SIGNOR; PMID 34199813]
123. UBC+UBE2L5 complex activates [this gene product] [SIGNOR; PMID 34199813]
124. UBC+UBE2L6 complex activates [this gene product] [SIGNOR; PMID 34199813]
125. UBC+UBE2M complex activates [this gene product] [SIGNOR; PMID 34199813]
126. UBC+UBE2N complex activates [this gene product] [SIGNOR; PMID 34199813]
127. UBC+UBE2NL complex activates [this gene product] [SIGNOR; PMID 34199813]
128. UBC+UBE2Q1 complex activates [this gene product] [SIGNOR; PMID 34199813]
129. UBC+UBE2Q2 complex activates [this gene product] [SIGNOR; PMID 34199813]
130. UBC+UBE2R2 complex activates [this gene product] [SIGNOR; PMID 34199813]
131. UBC+UBE2S complex activates [this gene product] [SIGNOR; PMID 34199813]
132. UBC+UBE2T complex activates [this gene product] [SIGNOR; PMID 34199813]
133. UBC+UBE2U complex activates [this gene product] [SIGNOR; PMID 34199813]
134. UBC+UBE2V1 complex activates [this gene product] [SIGNOR; PMID 34199813]
135. UBC+UBE2V2 complex activates [this gene product] [SIGNOR; PMID 34199813]
136. UBC+UBE2W complex activates [this gene product] [SIGNOR; PMID 34199813]
137. UBC+UBE2Z complex activates [this gene product] [SIGNOR; PMID 34199813]
138. Signalling regulators without a cited paper, each activates [this gene product]: NOTCH2, NOTCH3, NOTCH4 [Wang]
139. AR (Androgen receptor) regulates transcription of [this gene product] [HTRIdb; PMID 20610535]
140. Binding partners, no direction known: ABHD16A [HuRI, IntAct; PMID 25416956, 31515488, 32296183]; ALKBH4 [HuRI, IntAct; PMID 21516116, 25416956, 31515488, 32296183]; [this gene product] [HINT, HPRD; PMID 32937373, 36197986, 11226752]; GLYCTK [HuRI, IntAct; PMID 25416956, 32296183]; HPCA [HINT, HuRI, IntAct; PMID 33961781, 32296183]; HPCAL1 [HPRD, HuRI, IntAct, SPIKE; PMID 16189514, 32296183, 16713569]; HPCAL4 [HPRD, HuRI, IntAct, SPIKE; PMID 16189514, 25416956, 32296183, 16713569]; NCALD [HPRD, IntAct, SPIKE; PMID 16189514, 21516116, 25416956, 16713569]; NCS1 [HPRD, HuRI, IntAct, SPIKE; PMID 16189514, 21516116, 25416956, 32296183, 16713569]; PLSCR1 [HPRD, SPIKE; PMID 16189514, 16713569]; RBPMS [HPRD, IntAct, SPIKE; PMID 16189514, 25416956, 16713569]; RFX6 [HPRD, IntAct, SPIKE; PMID 16189514, 25416956, 16713569]; RHOXF2 [HPRD, SPIKE; PMID 16189514]; SEC22A [HuRI, IntAct; PMID 21516116, 25416956, 32296183]; SPG21 [HuRI, IntAct; PMID 21516116, 25416956, 32296183]; STX12 [HuRI, IntAct; PMID 25416956, 31515488, 32296183]; TRIM54 [HuRI, IntAct; PMID 25416956, 32296183]; TRIP13 [HPRD, SPIKE; PMID 16189514, 16713569]; UBE2D1 [HINT, HuRI, IntAct; PMID 36197986, 21516116, 25416956, 32296183]; UBE2D2 [HINT, HuRI; PMID 32937373]; UBE2D3 [HuRI, IntAct; PMID 25416956, 32296183]; UBE2D4 [HPRD, HuRI, InnateDB, IntAct, SPIKE; PMID 16189514, 19549727, 25416956, 31515488, 32296183, 16713569]; UBQLN4 [HPRD, Lit-BM-17, SPIKE; PMID 16713569]; VSNL1 [HPRD, HuRI, IntAct, SPIKE; PMID 16189514, 25416956, 32296183, 16713569]

Intercellular roles and location: intracellular
NetPath pathways: Notch

Target: DTX2
Identifier: Q86UW9
Protein name: Probable E3 ubiquitin-protein ligase DTX2